FAM13B (family with sequence similarity 13, member B)
Signalling relations curated in SPIKE. Organism: Homo sapiens.

- Interacts with: YWHAG (Y2H) [PMID 20936779]; YWHAE (Y2H) [PMID 20936779]; YWHAZ (Y2H) [PMID 20936779]